2-deoxy-D-ribose 1-phosphate degradation in Thermus thermophilus (strain ATCC BAA-163 / DSM 7039 / HB27)

Class: Carbohydrate degradation

Sub-pathway: D-glyceraldehyde 3-phosphate and acetaldehyde from 2-deoxy-alpha-D-ribose 1-phosphate
Step 2 of 2: Deoxyribose-phosphate aldolase, gene deoC (TT_C0823), UniProt Q72JE9, EC 4.1.2.4
  2-deoxy-D-ribose 5-phosphate = D-glyceraldehyde 3-phosphate + acetaldehyde [RHEA:12821]
  Location: Cytoplasm
  Evidence for the pathway: by sequence model
